Type: protein
Organism: Homo sapiens

Targets:
1. [this protein] up-regulates Autophagy (phenotype) (indirect). PMID 29125601
2. [this protein] up-regulates the activity of ATP6V1H by binding. PMID 25659576
3. [this protein] down-regulates the activity of MTOR by binding. PMID 29125601

Regulator: TM9SF4
Identifier: Q92544
Protein name: Transmembrane 9 superfamily member 4